Pathway figure: Research progress on the kynurenine pathway in the prevention and treatment of Parkinson’s disease
Paper: Research progress on the kynurenine pathway in the prevention and treatment of Parkinson’s disease. Ping Chen, et al. J Enzyme Inhib Med Chem. 2023;38(1):2225800. PMC10312032, F1

Caption: (A B). Pathway of canine uric acid. Schematic diagram of the canine uric acid pathway in human peripheral and brain. Modified from,. (A) In the periphery, tryptophan is metabolised into uric acid mainly by liver tryptophan 2,3-dioxygenase (TDO) (activated by glucocorticoids) and indoleamine 2,3-dioxygenase 1 (IDO1) (activated by inflammatory cytokines). After the first rate-limiting step, kynurenine is metabolised into kynurenic acid by kynurenine aminotransferase (KAT) through the neuroprotective branch (A: 1-2-3), or into quinone by kynurenine 3-monooxygenase (KMO) through the potential neurotoxic branch (A: 1-2-4-6-8). (B) Cytokines, tryptophan, kynurenin, and 3-hydroxyuric acid (3-HK) can cross the blood-brain barrier. Once in the brain, cytokines and glucocorticoids stimulate the uric acid pathway, and inflammation increases the favourable neurotoxic quinone branch due to its activation of KMO. The quinone branch of the uric acid pathway mainly occurs in activated and resting microglia [branch] and infiltrating macrophages (B:1-2-3-5-7), while the kynurenic acid branch mainly occurs in astrocytes (B:1-2-3). HAA: 3-hydroxyanthranilic acid; 3-HAO: 3,4-dioxygenase of 3-hydroxyanthranilic acid; 3-HK: 3-hydroxyuric acid; IDO1: indoleamine 2,3-dioxygenase 1; IFN: interferon; IL: interleukin; KA: uric acid; KAT: kynurenine aminotransferase; KMO: kynurenine 3-monooxygenase; KYN: kynurenine; KYNU: kynureninase; NAD +: nicotinamide adenine dinucleotide; PicA: picolinic acid; TDO: tryptophan 2,3-dioxygenase; TNF: tumour necrosis factor; TRP: tryptophan; QUIN: quinone; XA: xanthine acid.
